MCA17-1 biosynthetic gene cluster (FunBGCs FBGC00631)

Organism: Calcarisporium arbuscula NRRL 3705
Core enzymes: PKS-NRPS

Genes, in cluster order
- A05155 (Calarb__000365; Calarb_:cds.g365.t1; 507 aa, +): transcription factor A05155
- A05156 (Calarb__000366; Calarb_:cds.g366.t1; 398 aa, +): methyltransferase A05156
- A05157 (Calarb__000367; Calarb_:cds.g367.t1; 558 aa, -): major facilitator superfamily transporter A05157
- A05157.5 (Calarb__000368; Calarb_:cds.g368.t1; 398 aa, +): transcription factor A05157.5
- A05158 (Calarb__000369; Calarb_:cds.g369.t1; 586 aa, +): FAD-linked oxidoreductase A05158
- A05159 (Calarb__000370; Calarb_:cds.g370.t1; 508 aa, -): cytochrome P450 monooxygenase A05159
- A05160 (Calarb__000371; Calarb_:cds.g371.t1; 565 aa, +): FAD-linked oxidoreductase A05160
- A05161 (Calarb__000372; Calarb_:cds.g372.t1; 320 aa, -): 2OG-Fe(II)-dependent dioxygenase A05161
- A05162 (Calarb__000373; Calarb_:cds.g373.t1; 427 aa, +): FAD-dependent monooxygenase A05162
- A05163 (Calarb__000374; Calarb_:cds.g374.t1; 4003 aa, -): polyketide synthase-nonribosomal peptide synthetase A05163

References: PMID 34542281, doi:10.1021/acs.jafc.1c03639